# References for The Intraflagellar Transporter-A Complex (Ift-A) Family (TC 1.X.1)

Duran, I., S.P. Taylor, W. Zhang, J. Martin, F. Qureshi, S.M. Jacques, R. Wallerstein, R.S. Lachman, D.A. Nickerson, M. Bamshad, D.H. Cohn, and D. Krakow. (2017). Mutations in IFT-A satellite core component genes and produce short rib polydactyly syndrome with distinctive campomelia. Cilia 6: 7.
Lechtreck, K. (2022). Cargo adapters expand the transport range of intraflagellar transport. J Cell Sci 135:.
Mill, P., P.J. Lockhart, E. Fitzpatrick, H.S. Mountford, E.A. Hall, M.A. Reijns, M. Keighren, M. Bahlo, C.J. Bromhead, P. Budd, S. Aftimos, M.B. Delatycki, R. Savarirayan, I.J. Jackson, and D.J. Amor. (2011). Human and mouse mutations in WDR35 cause short-rib polydactyly syndromes due to abnormal ciliogenesis. Am J Hum Genet 88: 508-515.
Reddy Palicharla, V. and S. Mukhopadhyay. (2024). Molecular and structural perspectives on protein trafficking to the primary cilium membrane. Biochem Soc Trans 52: 1473-1487.
Takahara, M., Y. Katoh, K. Nakamura, T. Hirano, M. Sugawa, Y. Tsurumi, and K. Nakayama. (2018). Ciliopathy-associated mutations of IFT122 impair ciliary protein trafficking but not ciliogenesis. Hum Mol Genet 27: 516-528.
Werner, S., P. Okenve-Ramos, P. Hehlert, S. Zitouni, P. Priya, S. Mendonça, A. Sporbert, C. Spalthoff, M.C. Göpfert, S.C. Jana, and M. Bettencourt-Dias. (2024). IFT88 maintains sensory function by localising signalling proteins along cilia. Life Sci Alliance 7:.